A compound

Properties
- Formula: C15H21NO9S2
- Exact mass: 423.0658
- Mol weight: 423.46

Pathways
- Biosynthesis of secondary metabolites (map01110)
- 2-Oxocarboxylic acid metabolism (map01210)

Classification
- Phytochemical compounds > Amino acid related compounds > Glucosinolates > Glucosinolates derived from phenylalanine
- Glycosides > S-glycosides

The compound described above: Gluconasturtiin
KEGG compound C08417
Also called: 2-Phenylethyl glucosinolate

Cross-references
- CAS: 499-30-9
- PubChem: 10613
- ChEBI: 5413 79347
- KNApSAcK: C00007350
- J-GLOBAL: J390.323K
